Curated chemical-gene interactions, Comparative Toxicogenomics Database
Organism: Homo sapiens

The compound results in increased cleavage of protein:
- CASP3, CASP7, CASP8, CASP9, PARP1 (PMID 31029785)
- BID (PMID 24680927)

The compound results in increased expression of protein:
- BAX, CDKN1A, FAS, FASLG (PMID 24680927)

The compound results in decreased expression of protein:
- BCL2, CCNB1, CDK1 (PMID 24680927)

The compound affects the localization of protein:
- AIFM1 (PMID 31029785)

The compound results in increased activity of protein:
- CASP8 (PMID 24680927)

The compound results in increased phosphorylation of protein:
- TP53 (PMID 31029785)

Interactions in context:
- MAPK8 mutant form inhibits the reaction [the compound results in increased expression of BAX protein] (PMID 24680927)
- MAPK8 mutant form inhibits the reaction [the compound results in decreased expression of BCL2 protein] (PMID 24680927)
- the compound results in increased cleavage of and results in increased activity of CASP8 protein (PMID 24680927)
- the compound results in decreased expression of and results in increased phosphorylation of CDC25C protein (PMID 24680927)
- the compound results in decreased expression of and results in increased phosphorylation of CDK1 protein (PMID 24680927)
- MAPK8 mutant form inhibits the reaction [the compound results in increased expression of FAS protein] (PMID 24680927)
- MAPK8 mutant form inhibits the reaction [the compound results in increased expression of FASLG protein] (PMID 24680927)

Effects on cell and tissue processes:
- MAPK8 protein affects the reaction [the compound results in increased apoptotic process], in MCF-7 Cells (PMID 24680927)
- MAPK8 protein affects the reaction [the compound results in increased apoptotic process], in Breast, Cell Line, Tumor (PMID 24680927)
- the compound results in increased apoptotic process, in Melanocytes, Cell Line, Tumor (PMID 24680927)
- the compound results in increased apoptotic process, in MCF-7 Cells (PMID 24680927)
- the compound results in increased apoptotic process, in Breast, Cell Line, Tumor (PMID 24680927)
- the compound results in increased apoptotic process, in HCT116 Cells (PMID 31029785)
- the compound results in increased apoptotic process, in Colon, Cell Line, Tumor (PMID 31029785)
- the compound results in decreased cell population proliferation, in Melanocytes, Cell Line, Tumor (PMID 24680927)
- the compound results in decreased cell population proliferation, in MCF-7 Cells (PMID 24680927)
- the compound results in decreased cell population proliferation, in Breast, Cell Line, Tumor (PMID 24680927)
- the compound results in decreased cell population proliferation, in HCT116 Cells (PMID 31029785)
- the compound results in decreased cell population proliferation, in Colon, Cell Line, Tumor (PMID 31029785)
- the compound results in increased mitochondrial depolarization, in HCT116 Cells, Mitochondrial Membranes (PMID 31029785)
- the compound results in increased mitochondrial depolarization, in Colon, Cell Line, Tumor, Mitochondrial Membranes (PMID 31029785)
- the compound results in increased negative regulation of mitotic cell cycle, in Melanocytes, Cell Line, Tumor (PMID 24680927)
- the compound results in increased negative regulation of mitotic cell cycle, in MCF-7 Cells (PMID 24680927)
- the compound results in increased negative regulation of mitotic cell cycle, in Breast, Cell Line, Tumor (PMID 24680927)
- the compound results in increased reactive oxygen species biosynthetic process, in HCT116 Cells (PMID 31029785)
- the compound results in increased reactive oxygen species biosynthetic process, in Colon, Cell Line, Tumor (PMID 31029785)
- the compound results in increased reactive oxygen species metabolic process, in MCF-7 Cells (PMID 24680927)
- the compound results in increased reactive oxygen species metabolic process, in Breast, Cell Line, Tumor (PMID 24680927)
- the compound affects regulation of mitochondrial membrane potential, in MCF-7 Cells (PMID 24680927)
- the compound affects regulation of mitochondrial membrane potential, in Breast, Cell Line, Tumor (PMID 24680927)
- the compound results in increased release of cytochrome c from mitochondria, in MCF-7 Cells (PMID 24680927)
- the compound results in increased release of cytochrome c from mitochondria, in Breast, Cell Line, Tumor (PMID 24680927)

Compound: ziyuglycoside II (MeSH C000588918)
